Relations of Homo sapiens PRRC2C in Comparative Toxicogenomics Database, through Pathway Commons
Pathway Commons computed the links between genes from records about chemicals. Many just mean that two genes share a chemical or a treatment in the cited papers.

PRRC2C has its expression controlled by FGF2 [PMID 37664457]; INS [PMID 28628672]; NOG [PMID 27188386].
PRRC2C is affected by 17beta-estradiol [PMID 19167446, 23019147, 31614463, 32145629]; 3-isobutyl-1-methyl-7H-xanthine [PMID 28628672]; Aflatoxin B2 alpha [PMID 30157460]; Delta(9)-tetrahydrocannabinol [PMID 15454482, 16597638, 29691375, 32103029]; Enterolactone [PMID 19167446]; FR900359 [PMID 37730182]; N(alpha)-methyl-L-tryptophan [PMID 31054353]; Nicotine [PMID 16949557]; Phosphorus [PMID 17715259]; Selenium [PMID 19244175]; Vitamin E [PMID 19244175]; acrolein [PMID 32699268, 32845096]; aflatoxin B1 [PMID 27153756, 30157460]; all-trans-retinoic acid [PMID 15498508, 21934132]; alpha-pinene [PMID 32699268]; aristolochic acid A [PMID 33212167]; atrazine [PMID 22378314]; benzo[a]pyrene [PMID 27901495, 30157460]; benzo[a]pyrene diol epoxide I [PMID 19150397]; bis(2-chloroethyl) sulfide [PMID 19845377]; bisphenol A [PMID 28628672, 34186270, 37567409]; bisphenol F [PMID 28628672]; cadmium atom [PMID 35301059]; caffeine [PMID 35688186]; cisplatin [PMID 27594783].
PRRC2C is affected by copper(II) sulfate [PMID 19549813]; coumarin [PMID 35688186]; coumestrol [PMID 19167446]; cyclosporin A [PMID 25562108]; cytarabine [PMID 19194470]; dexamethasone [PMID 28628672]; dicrotophos [PMID 28302478]; diuron [PMID 25152437, 35967413]; dorsomorphin [PMID 27188386]; doxorubicin [PMID 29803840]; ethanol [PMID 29432896]; fulvestrant [PMID 31601247]; geldanamycin [PMID 26705709]; indometacin [PMID 28628672]; ivermectin [PMID 32959892]; kojic acid [PMID 16595896]; methylmercury chloride [PMID 26272509, 28001369]; ozone [PMID 32699268, 32845096]; paracetamol [PMID 21420995]; quercetin [PMID 35688186]; ribonucleotide; tamibarotene [PMID 15498508]; testosterone enanthate [PMID 17440010]; thimerosal [PMID 27188386]; torcetrapib [PMID 23228038].
PRRC2C is affected by trichostatin A [PMID 26272509, 27188386]; valproic acid [PMID 25979313, 29154799]; volatile organic compound [PMID 32699268]; vorinostat [PMID 27188386].